MNXR201815: reaction in the MetaNetX namespace

Reaction: S-adenosyl-L-homocysteine (MNXM1102167) + atranorin (MNXM747465) = S-adenosyl-L-methionine (MNXM1363767) + proatranorin III (MNXM1377802)
Mass and charge balanced.
EC numbers: 2.1.1

The same reaction in each source database:
- MetaCyc RXN-22766: S-adenosyl-L-methionine + proatranorin III => S-adenosyl-L-homocysteine + atranorin
- Rhea 72911: proatranorin III + S-adenosyl-L-methionine = atranorin + S-adenosyl-L-homocysteine
